AP4B1 (adaptor-related protein complex 4, beta 1 subunit)
Signalling relations curated in SPIKE. Organism: Homo sapiens.

- Interacts with: BUB1B (IP) [PMID 16189514]; BUB1 (IP) [PMID 16189514]; FIBP (Y2H) [PMID 17145710, 17353931]